Reaction class: C1b-C1c:*-O1a:C1a+C8y-C1a+C8y
KEGG reaction class RC00275 (atom-type changes at the reaction centre, the different atoms and the matched atoms)

[Substrate-product pairs]
  Ethylbenzene / (S)-1-Phenylethanol
  4-Ethylphenol / 1-(4'-Hydroxyphenyl)ethanol
  Ethylbenzene / 1-Phenylethanol

[Reactions]
  Ethylbenzene + H2O + Acceptor <=> (S)-1-Phenylethanol + Reduced acceptor (R05745)
  4-Ethylphenol + NADPH + H+ + Oxygen <=> 1-(4'-Hydroxyphenyl)ethanol + NADP+ + H2O (R06890)
  Ethylbenzene + Oxygen + NADH + H+ <=> (S)-1-Phenylethanol + NAD+ + H2O (R05425)
  Ethylbenzene + H2O <=> 1-Phenylethanol + 2 H+ (R05495)

[Pathways]
  Bisphenol degradation (rn00363)
  Ethylbenzene degradation (rn00642)
  Metabolic pathways (rn01100)
  Microbial metabolism in diverse environments (rn01120)
  Degradation of aromatic compounds (rn01220)

[Orthologs]
  ethylbenzene hydroxylase subunit alpha [EC:1.17.99.2] (K10700)
  naphthalene 1,2-dioxygenase ferredoxin component (K14578)
  naphthalene 1,2-dioxygenase subunit alpha [EC:1.14.12.12 1.14.12.23 1.14.12.24] (K14579)
  naphthalene 1,2-dioxygenase subunit beta [EC:1.14.12.12 1.14.12.23 1.14.12.24] (K14580)
  naphthalene 1,2-dioxygenase ferredoxin reductase component [EC:1.18.1.7] (K14581)
  ethylbenzene hydroxylase subunit beta (K17048)
  ethylbenzene hydroxylase subunit gamma (K17049)
